IAPP
Type: protein
Organism: Homo sapiens
Identifier: P10997
Protein name: Islet amyloid polypeptide

Targets:
1. IAPP up-regulates the activity of Amylin receptor 1 complex (complex) by binding. PMID 35324283
2. IAPP up-regulates the activity of Amylin receptor 2 complex (complex) by binding. PMID 35324283
3. IAPP up-regulates the activity of Amylin receptor 3 complex (complex) by binding. PMID 35324283